Pathway figure: Molecular mechanisms responsible for the suppression of T:B cell cross-talk in inflamed glandular tissues
Paper: Targeted Therapy for Severe Sjogren’s Syndrome: A Focus on Mesenchymal Stem Cells. Carl Randall Harrell, et al. Int J Mol Sci. 2024 Dec;25(24). PMC11677171, F2
Possible Homo sapiens genes, matched automatically to the figure's text: STAT3, JAK2, MSC, FAS, FOXP3

Caption: Molecular mechanisms responsible for the suppression of T:B cell cross-talk in inflamed glandular tissues. MSCs induce programmed cell death of rapidly proliferating lymphocytes in PD-L1 and Fas-dependent manner, reduce production of IFN-γ in activated Th1 cells, prevent IFN-γ-dependent synthesis of auto-reactive IgG in B cells and favored expression of FoxP3 in naïve T cells, enabling generation and expansion of immunosuppressive Tregs. MSCs, in PD-L1-dependent manner, prevent differentiation of naïve CD4+T cells in follicular T cells. By delivering IL-6, MSCs activate the Jak2/Stat3 pathway in MDSCs which led to the enhanced production of Arginase-1, NO and ROS. These mediators induce oxidative stress of inflammatory T cells and reduce their number in lachrymal and salivary glands. MSC-sourced miR-125b inhibits expansion of CD19+CD20-CD27+CD38+ plasma cells and reduces production of autoantibodies, attenuating antibody-dependent pathological changes in the inflamed salivary and lacrimal glands
